Organism: Rattus norvegicus
Source: CORUM
Cell line: COS cells
Purification: anti tag coimmunoprecipitation
Reference: PMID 9482734

Subunits (2):
- Gsk3b (glycogen synthase kinase 3 beta): Glycogen synthase kinase-3 beta
- Axin1 (axin 1): Axin-1

Complex: Axin-GSK-3-beta complex
Endogenous Axin forms a complex with and is phosphorylated by GSK-3b.
Functions: Wnt signaling pathway
